EC 3.5.1.24: choloylglycine hydrolase (BRENDA) (part 2 of 7)
Reaction: glycocholate + H2O = cholate + glycine

Natural substrates and products (continued):
- glycodeoxycholic acid + H2O -> deoxycholate + glycine; Ligilactobacillus salivarius, Ligilactobacillus salivarius NRRL B-30514, Staphylococcus epidermidis, Staphylococcus epidermidis RM1, Lactiplantibacillus plantarum, Lactiplantibacillus plantarum BBE7, Lacticaseibacillus rhamnosus, Lacticaseibacillus rhamnosus E9, Lactiplantibacillus plantarum GD2, Lactobacillus gasseri, Lactobacillus gasseri ATCC 33323, Lactobacillus johnsonii, Lactobacillus johnsonii La1, Lactiplantibacillus plantarum B14, Enterococcus faecium, Enterococcus faecalis, Enterococcus faecalis NCIM 2403, Enterococcus faecalis T2, Clostridium perfringens, Bifidobacterium bifidum, Limosilactobacillus fermentum, Lactobacillus acidophilus, Limosilactobacillus reuteri, Bifidobacterium longum subsp. Longum, Bifidobacterium longum subsp. suis, Bifidobacterium animalis, Bifidobacterium pseudocatenulatum, Lactiplantibacillus plantarum NCIMB 8826, Lactiplantibacillus plantarum ATCC BAA-793, Lactobacillus gasseri FR4, Lactobacillus johnsonii 100-100, Bifidobacterium longum subsp. Longum SBT2928, Bifidobacterium longum subsp. suis LMG 21814, Bifidobacterium animalis KL612, Ligilactobacillus salivarius CGMCC 8198, Lactobacillus acidophilus NCFM, Ligilactobacillus salivarius UCC118, Clostridium perfringens type A, Ligilactobacillus salivarius JCM1046, Clostridium perfringens 13, Bifidobacterium bifidum ATCC 11863, Lactobacillus gasseri Am1, Lactobacillus acidophilus ATCC 700396, Ligilactobacillus salivarius LGM14476, Limosilactobacillus reuteri CRL 1098, Lactobacillus johnsonii PF01, Lactobacillus acidophilus NCK56, Bifidobacterium animalis Bi30, Lactobacillus acidophilus N2, Bifidobacterium pseudocatenulatum DSM 20438, Limosilactobacillus fermentum NCDO394, Ligilactobacillus salivarius B-30514 [Wang 2012, Mukherji 2015, Dong 2015, Kaya 2017, Oeztuerk 2018, Ba 2018, Allain 2018a, Oeztuerk 2019, Chand 2016, Dong 2018, Xu 2019]
- glycodeoxycholic acid + H2O -> deoxycholate + glycine (about 80% activity compared to glycocholic acid); Bifidobacterium animalis subsp. lactis [Jarocki 2011]
- glycodeoxycholic acid + H2O -> deoxycholate + glycine (best substrate); Enterococcus faecium, Lactobacillus acidophilus, Limosilactobacillus reuteri, Limosilactobacillus reuteri CRL 1100, Limosilactobacillus reuteri CRL 1101, Limosilactobacillus reuteri CRL 1098, Lactobacillus acidophilus CRL 44, Enterococcus faecium CRL 183 [Bustos 2012]
- glycodeoxycholic acid + H2O -> deoxycholate + glycine (high activity); Bacteroides thetaiotaomicron, Bacteroides thetaiotaomicron VPI-5482 [Yao 2018]
- glycodeoxycholic acid + H2O -> deoxycholate + glycine (isoform BSH1 shows much higher hydrolysis on glycodeoxycholic acid than isoforms BSH2, BSH3 and BSH4); Lactiplantibacillus plantarum [Ren 2012]
- glycolithocholic acid + H2O -> lithocholate + glycine (preferred substrate); Bacteroides thetaiotaomicron [Yao 2018]
- glycoursodeoxycholic acid + H2O -> ursodeoxycholate + glycine (moderate activity); Bacteroides thetaiotaomicron [Yao 2018]
- tauro-beta-muricholic acid + H2O -> beta-muricholate + taurine; Bacteroides thetaiotaomicron [Yao 2018]
- taurochenodeoxycholic acid + H2O -> chenodeoxycholate + taurine; Lactiplantibacillus plantarum, Lactiplantibacillus plantarum ST-III, Ligilactobacillus salivarius, Ligilactobacillus salivarius NRRL B-30514, Lacticaseibacillus rhamnosus, Lacticaseibacillus rhamnosus E9, Lactiplantibacillus plantarum GD2, Lactiplantibacillus plantarum B14, Enterococcus faecalis, Enterococcus faecalis NCIM 2403, Enterococcus faecalis T2, Lactobacillus johnsonii, Clostridium perfringens, Bifidobacterium bifidum, Limosilactobacillus fermentum, Lactobacillus gasseri, Lactobacillus acidophilus, Limosilactobacillus reuteri, Bifidobacterium longum subsp. Longum, Bifidobacterium longum subsp. suis, Bifidobacterium animalis, Bifidobacterium pseudocatenulatum, Lactiplantibacillus plantarum NCIMB 8826, Lactiplantibacillus plantarum BBE7, Lactiplantibacillus plantarum ATCC BAA-793, Lactobacillus gasseri FR4, Lactobacillus johnsonii 100-100, Bifidobacterium longum subsp. Longum SBT2928, Bifidobacterium longum subsp. suis LMG 21814, Bifidobacterium animalis KL612, Ligilactobacillus salivarius CGMCC 8198, Lactobacillus acidophilus NCFM, Ligilactobacillus salivarius UCC118, Clostridium perfringens type A, Ligilactobacillus salivarius JCM1046, Clostridium perfringens 13, Bifidobacterium bifidum ATCC 11863, Lactobacillus gasseri Am1, Lactobacillus acidophilus ATCC 700396, Ligilactobacillus salivarius LGM14476, Limosilactobacillus reuteri CRL 1098, Lactobacillus johnsonii PF01, Lactobacillus acidophilus NCK56, Bifidobacterium animalis Bi30, Lactobacillus acidophilus N2, Bifidobacterium pseudocatenulatum DSM 20438, Limosilactobacillus fermentum NCDO394, Ligilactobacillus salivarius B-30514 [Ren 2012, Wang 2012, Kaya 2017, Oeztuerk 2018, Oeztuerk 2019, Chand 2016, Dong 2018, Xu 2019]
- taurochenodeoxycholic acid + H2O -> chenodeoxycholate + taurine (about 15% activity compared to glycocholic acid); Bifidobacterium animalis subsp. lactis, Bifidobacterium animalis subsp. lactis Bi30 [Jarocki 2011]
- taurocholate + H2O -> taurine + cholate; Bifidobacterium adolescentis [Kim 2005]
- taurocholic acid + H2O -> 3alpha,7alpha,12alpha-trihydroxy-5beta-cholanate + taurine; Lactobacillus sp., Lactiplantibacillus plantarum, Lactiplantibacillus plantarum ST-III [Ahmed 2010, Ren 2012]
- taurocholic acid + H2O -> 3alpha,7alpha,12alpha-trihydroxy-5beta-cholanate + taurine (about 20% activity compared to glycocholic acid); Bifidobacterium animalis subsp. lactis, Bifidobacterium animalis subsp. lactis Bi30 [Jarocki 2011]
- taurocholic acid + H2O -> cholate + taurine; Ligilactobacillus salivarius, Staphylococcus epidermidis, Staphylococcus epidermidis RM1, Lacticaseibacillus rhamnosus, Lactiplantibacillus plantarum, Lactobacillus gasseri, Lactiplantibacillus plantarum RYPR1, Lactobacillus johnsonii, Lactobacillus johnsonii La1, Enterococcus faecalis, Clostridium perfringens, Bifidobacterium bifidum, Limosilactobacillus fermentum, Lactobacillus acidophilus, Limosilactobacillus reuteri, Bifidobacterium longum subsp. Longum, Bifidobacterium longum subsp. suis, Bifidobacterium animalis, Bifidobacterium pseudocatenulatum, Lactiplantibacillus plantarum NCIMB 8826, Lactiplantibacillus plantarum ATCC BAA-793 [Wang 2012, Mukherji 2015, Kaya 2017, Oeztuerk 2018, Ba 2018, Yadav 2016, Allain 2018a, Oeztuerk 2019, Chand 2016, Dong 2018, Xu 2019, Brandvold 2019]
- taurodeoxycholate + H2O -> taurine + deoxycholate; Clostridium perfringens [Rossocha 2005]
- taurodeoxycholic acid + H2O -> deoxycholate + taurine; Enterococcus faecium, Lactobacillus acidophilus, Limosilactobacillus reuteri, Limosilactobacillus reuteri CRL 1100, Limosilactobacillus reuteri CRL 1101, Limosilactobacillus reuteri CRL 1098, Lactobacillus acidophilus CRL 44, Enterococcus faecium CRL 183, Lactiplantibacillus plantarum, Ligilactobacillus salivarius, Ligilactobacillus salivarius NRRL B-30514, Staphylococcus epidermidis, Staphylococcus epidermidis RM1, Lacticaseibacillus rhamnosus, Lactiplantibacillus plantarum GD2, Lactobacillus gasseri, Lactobacillus johnsonii, Lactobacillus johnsonii La1, Enterococcus sp., Enterococcus gallinarum, Lactiplantibacillus plantarum subsp. plantarum, Enterococcus durans, Enterococcus lactis, Enterococcus durans NBRC 100479, Enterococcus gallinarum NBRC 100675, Lactiplantibacillus plantarum subsp. plantarum ATCC 14917, Enterococcus lactis DSM 23655, Lactiplantibacillus plantarum B14, Enterococcus faecalis, Enterococcus faecalis NCIM 2403, Enterococcus faecalis T2, Clostridium perfringens, Bifidobacterium bifidum, Limosilactobacillus fermentum, Bifidobacterium longum subsp. Longum, Bifidobacterium longum subsp. suis, Bifidobacterium animalis, Bifidobacterium pseudocatenulatum, Lactiplantibacillus plantarum NCIMB 8826, Lactiplantibacillus plantarum BBE7, Lactiplantibacillus plantarum ATCC BAA-793, Lactobacillus gasseri FR4, Lactobacillus johnsonii 100-100, Bifidobacterium longum subsp. Longum SBT2928, Bifidobacterium longum subsp. suis LMG 21814, Bifidobacterium animalis KL612, Ligilactobacillus salivarius CGMCC 8198, Lactobacillus acidophilus NCFM, Ligilactobacillus salivarius UCC118, Clostridium perfringens type A, Ligilactobacillus salivarius JCM1046, Clostridium perfringens 13, Bifidobacterium bifidum ATCC 11863, Lactobacillus gasseri Am1, Lactobacillus acidophilus ATCC 700396, Ligilactobacillus salivarius LGM14476, Lactobacillus johnsonii PF01, Lactobacillus acidophilus NCK56, Bifidobacterium animalis Bi30, Lactobacillus acidophilus N2, Bifidobacterium pseudocatenulatum DSM 20438, Limosilactobacillus fermentum NCDO394, Lacticaseibacillus rhamnosus E9, Ligilactobacillus salivarius B-30514 [Bustos 2012, Ren 2012, Wang 2012, Mukherji 2015, Kaya 2017, Oeztuerk 2018, Ba 2018, Allain 2018a, Nuhwa 2019, Oeztuerk 2019, Chand 2016, Dong 2018, Xu 2019]
- taurodeoxycholic acid + H2O -> deoxycholate + taurine (high activity); Bacteroides thetaiotaomicron [Yao 2018]
- taurodeoxycholic acid + H2O -> deoxycholate + taurine (less than 20% activity compared to glycocholic acid); Bifidobacterium animalis subsp. lactis [Jarocki 2011]
- taurolithocholic acid + H2O -> lithocholate + taurine (preferred substrate); Bacteroides thetaiotaomicron [Yao 2018]
- tauroursodeoxycholic acid + H2O -> ursodeoxycholate + taurine (moderate activity); Bacteroides thetaiotaomicron [Yao 2018]

Substrates and products:
- BSHs BSHs is highly substrate-specific and can identify its substrate, bile acids, on amino acid groups, glycine/taurine, and also on cholate steroid nucleus. BSH recognizes the cholate group; Lactiplantibacillus plantarum [Patel 2010]
- BSHs is highly substrate-specific and can identify its substrate, bile acids, on amino acid groups, glycine/taurine, and also on cholate steroid nucleus. BSH recognizes the cholate group. No activity with taurocholic acid; Lentilactobacillus buchneri [Patel 2010]
- BSHs is highly substrate-specific, the two isozymes, encoded by two bsh genes, show different substrate specificities. BSHs can identify its substrate, bile acids, on amino acid groups, glycine/taurine, and also on cholate steroid nucleus. BSH recognizes the cholate group. The recombinant BSH from strain PF01 is active with tauroconjugated bile salts, but not with glycoconjugated bile slats; Lactobacillus acidophilus [Patel 2010]
- broad substrate specificity; Ligilactobacillus salivarius, Ligilactobacillus salivarius NRRL B-30514 [Wang 2012]
- development and evalauation of a sensitive and simple assay method for continuous monitoring of BSH activity, a continuous fluorescence assay (AMCA fluorescence) that can be used for characterization of BSH activity with purified protein, cell lysates, whole cells, and in human gut microbiome samples, overview. Continuous, non-destructive quantification of BSH activity in a human fecal microbiome sample containing recombinant BSH is demonstrated; Lactiplantibacillus plantarum, Lactiplantibacillus plantarum NCIMB 8826, Lactiplantibacillus plantarum ATCC BAA-793 [Brandvold 2019]
- isoyzme BSH A hydrolyses tauro-conjugated bile salts, whereas isozyme BSH C hydrolyses glycoconjugated bile salts. The enzymes have no preferential activities towards a specific cholyl moiety, the isozymes differ in their substrate specificities, overview; Lactobacillus johnsonii, Lactobacillus johnsonii PF01 [Chae 2013]
- isozyme BSH1 shows very high overall activity compared to the other BSH isozymes from Lactobacillus plantarum strain GD2. Substrate specificity, overview; Lactiplantibacillus plantarum, Lactiplantibacillus plantarum GD2 [Oeztuerk 2018]
- isozyme BSH2 shows very low overall activity compared to the other BSH isozymes from Lactobacillus plantarum strain GD2. Substrate specificity, overview. Activity with taurodeoxycholic acid and taurochenodeoxycholic acid is below detection limit; Lactiplantibacillus plantarum, Lactiplantibacillus plantarum GD2 [Oeztuerk 2018]
- isozyme BSH3 activity compared to the other BSH isozymes from Lactobacillus plantarum strain GD2, substrate specificity, overview. Activity with taurochenodeoxycholic acid is below detection limit; Lactiplantibacillus plantarum, Lactiplantibacillus plantarum GD2 [Oeztuerk 2018]
- isozyme BSH4 activity compared to the other BSH isozymes from Lactobacillus plantarum strain GD2, substrate specificity, overview; Lactiplantibacillus plantarum, Lactiplantibacillus plantarum GD2 [Oeztuerk 2018]
- no significant enzymatic activity is detected for BSH12 with glycocholic acid, taurocholic acid, glycodeoxycholic acid, and taurodeoxycholic acid; Lactobacillus johnsonii, Lactobacillus johnsonii La1 [Allain 2018a]
- purified recombinant LgBSH exhibits substrate specificity toward glyco-conjugated bile salts (GCA and GDCA) compared to tauro-conjugated bile salts. Substrate specificity of LgBSH, overview; Lactobacillus gasseri, Lactobacillus gasseri FR4 [Rani 2017]
- selectivity for deconjugating C12 = H but not C12 = OH core primary bile acids. No activity with glycocholic acid and taurocholic acid, taurochenodeoxycholic acid is a poor substrate; Bacteroides thetaiotaomicron, Bacteroides thetaiotaomicron VPI-5482 [Yao 2018]
- substrate specificity of BSH from Lactobacillus gasseri strain ATCC 33323, the enzyme shows a preference for the glycine-conjugated bile salts. No activity with taurochenodeoxycholic acid; Lactobacillus gasseri, Lactobacillus gasseri ATCC 33323 [Ba 2018]
- substrate specificity of the purified enzyme, overview; Bifidobacterium pseudocatenulatum, Bifidobacterium longum, Bifidobacterium pseudocatenulatum DSM 20224, Bifidobacterium pseudocatenulatum DSM 20439, Bifidobacterium longum NRRL B-41407 [Jarocki 2014]
- substrate specificity profile, overview; Bifidobacterium longum [Kumar 2006]
- substrate specificity, overview; Bifidobacterium bifidum, Bifidobacterium longum subsp. infantis, Bifidobacterium longum, Bifidobacterium longum subsp. infantis KL412 [Kim 2004]
- the Lactobacillus salivarius enzyme displays potent hydrolysis activity towards both glycoconjugated and tauroconjugated bile salts with broad substrate specificity; Ligilactobacillus salivarius, Ligilactobacillus salivarius NRRL B-30514 [Lin 2014]
- the SH group in the N-terminal cysteine is responsible for BSH activity, and amino acids, viz. Asp20, Tyr82, Asn175, and Arg228, are believed to take part actively along with Cys in catalysis of bile salts; Bifidobacterium longum [Patel 2010]
- the enzyme preforms autocatalytic processing, mechanism, overview. The wild-type enzyme also exhibits penicillin V acylase activity; Enterococcus faecalis [Chand 2018]
- the enzyme shows a preference for both glyco- and tauro-conjugated bile acids. Structural basis for the substrate preference of BSHs, and potential mechanism of substrate recognition, overview; Ligilactobacillus salivarius, Ligilactobacillus salivarius LGM14476 [Dong 2018]
- the enzyme shows a preference for both tauro- and glyco-conjugated bile acids. Structural basis for the substrate preference of BSHs, and potential mechanism of substrate recognition, overview; Ligilactobacillus salivarius, Lactobacillus acidophilus, Lactobacillus johnsonii, Bifidobacterium pseudocatenulatum, Lactobacillus johnsonii 100-100, Ligilactobacillus salivarius CGMCC 8198, Lactobacillus acidophilus NCFM, Lactobacillus acidophilus ATCC 700396, Lactobacillus acidophilus NCK56, Lactobacillus acidophilus N2, Bifidobacterium pseudocatenulatum DSM 20438 [Dong 2018]
- the enzyme shows a preference for glyco-conjugated bile acids. Structural basis for the substrate preference of BSHs, and potential mechanism of substrate recognition, overview; Lactiplantibacillus plantarum, Ligilactobacillus salivarius, Bifidobacterium bifidum, Lactobacillus johnsonii, Limosilactobacillus fermentum, Lacticaseibacillus rhamnosus, Lactobacillus gasseri, Lactobacillus acidophilus, Limosilactobacillus reuteri, Bifidobacterium longum subsp. Longum, Bifidobacterium longum subsp. suis, Bifidobacterium animalis, Lactiplantibacillus plantarum NCIMB 8826, Lactiplantibacillus plantarum BBE7, Lactiplantibacillus plantarum ATCC BAA-793, Lactobacillus gasseri FR4, Bifidobacterium longum subsp. Longum SBT2928, Bifidobacterium longum subsp. suis LMG 21814, Bifidobacterium animalis KL612, Ligilactobacillus salivarius CGMCC 8198, Lactobacillus acidophilus NCFM, Ligilactobacillus salivarius UCC118, Bifidobacterium bifidum ATCC 11863, Lactobacillus gasseri Am1, Lactobacillus acidophilus ATCC 700396, Limosilactobacillus reuteri CRL 1098, Lactobacillus johnsonii PF01, Lactobacillus acidophilus NCK56, Bifidobacterium animalis Bi30, Lactobacillus acidophilus N2, Limosilactobacillus fermentum NCDO394, Lacticaseibacillus rhamnosus E9, Ligilactobacillus salivarius B-30514 [Dong 2018]
- the enzyme shows a preference for tauro-conjugated bile acids. Structural basis for the substrate preference of BSHs, and potential mechanism of substrate recognition, overview; Enterococcus faecalis, Lactobacillus johnsonii, Clostridium perfringens, Ligilactobacillus salivarius, Ligilactobacillus salivarius CGMCC 8198, Clostridium perfringens type A, Ligilactobacillus salivarius JCM1046, Clostridium perfringens 13, Ligilactobacillus salivarius LGM14476, Lactobacillus johnsonii PF01, Enterococcus faecalis NCIM 2403 [Dong 2018]
- the recombinant BSH enzyme exhibits the highest affinity for glychochenodeoxycholic acid and higher affinities for glycine-conjugated bile acids than for taurine-conjugated bile acids, overview; Lacticaseibacillus rhamnosus, Lacticaseibacillus rhamnosus E9 [Kaya 2017]
- the recombinant enzyme is more efficient in hydrolyzing glycoconjugated bile salts than tauroconjugated bile salts; Lactiplantibacillus plantarum, Lactiplantibacillus plantarum BBE7 [Dong 2013]
- 3,12-dioxo-5beta-cholanoylglycine + H2O -> 3,12-dioxo-5beta-cholanate + Gly; Clostridium perfringens [Batta 1984]
- 3,12-dioxo-5beta-cholanoyltaurine + H2O -> 3,12-dioxo-5beta-cholanate + taurine; Clostridium perfringens [Batta 1984]
- 3,7-dioxo-5beta-cholanoylglycine + H2O -> 3,7-dioxo-5beta-cholanate + Gly; Clostridium perfringens [Batta 1984]
- 3,7-dioxo-5beta-cholanoyltaurine + H2O -> 3,7-dioxo-5beta-cholanate + taurine; Clostridium perfringens [Batta 1984]
- 3-oxo-5beta-cholanoylglycine + H2O -> 3-oxo-5beta-cholanate + Gly; Clostridium perfringens [Batta 1984]
- 3-oxo-5beta-cholanoyltaurine + H2O -> 3-oxo-5beta-cholanate + taurine; Clostridium perfringens [Batta 1984]
- 3alpha,7alpha,12alpha-trihydroxy-5beta-cholestan-26-oylglycine + H2O -> 3alpha,7alpha,12alpha-trihydroxy-5beta-cholanate + glycine; Clostridium perfringens [Batta 1984]
- 3alpha,7alpha,12alpha-trihydroxy-5beta-cholestan-26-oyltaurine + H2O -> 3alpha,7alpha,12alpha-trihydroxy-5beta-cholanate + taurine; Clostridium perfringens [Batta 1984]
- 3alpha,7alpha,12alpha-trihydroxy-5beta-homocholan-24-oylglycine + H2O -> 3alpha,7alpha,12alpha-trihydroxy-5beta-homocholanate + glycine; Clostridium perfringens [Batta 1984]
- 3alpha,7alpha,12alpha-trihydroxy-5beta-homocholan-24-oyltaurine + H2O -> 3alpha,7alpha,12alpha-trihydroxy-5beta-homocholanate + taurine; Clostridium perfringens [Nair 1967, Batta 1984]
- 3alpha,7alpha-dihydroxy-5beta-cholanoyl-alpha-aminomethanesulfonic acid + H2O -> 3alpha,7alpha-dihydroxy-5beta-cholanate + aminomethanesulfonic acid; Clostridium perfringens [Batta 1984]
- 3alpha,7alpha-dihydroxy-5beta-cholanoyl-beta-Ala + H2O -> 3alpha,7alpha-dihydroxy-5beta-cholanate + beta-Ala; Clostridium perfringens [Batta 1984]
- 3alpha,7alpha-dihydroxy-5beta-cholanoyl-DL-Ala + H2O -> 3alpha,7alpha-dihydroxy-5beta-cholanate + DL-Ala; Clostridium perfringens [Batta 1984]
- 3alpha,7alpha-dihydroxy-5beta-cholanoylsarcosine + H2O -> 3alpha,7alpha-dihydroxy-5beta-cholanate + sarcosine (low activity); Clostridium perfringens [Batta 1984]
- 3alpha,7alpha-dihydroxy-5beta-cholestan-26-oylglycine + H2O -> 3alpha,7alpha-dihydroxy-5beta-cholestanate + Gly; Clostridium perfringens [Batta 1984]
- 3alpha,7alpha-dihydroxy-5beta-cholestan-26-oyltaurine + H2O -> 3alpha,7alpha-dihydroxy-5beta-cholestanate + taurine; Clostridium perfringens [Batta 1984]
- 3alpha,7alpha-dihydroxy-5beta-homocholanoylglycine + H2O -> 3alpha,7alpha-dihydroxy-5beta-homocholanate + Gly; Clostridium perfringens [Batta 1984]
- 3alpha,7alpha-dihydroxy-5beta-homocholanoyltaurine + H2O -> 3alpha,7alpha-dihydroxy-5beta-homocholanate + taurine; Clostridium perfringens [Batta 1984]
- 3alpha,7beta-dihydroxy-5beta-cholanoylglycine + H2O -> 3alpha,7beta-dihydroxy-5beta-cholanate + Gly; Clostridium perfringens [Batta 1984]
- 3alpha,7beta-dihydroxy-5beta-cholanoyltaurine + H2O -> 3alpha,7beta-dihydroxy-5beta-cholanate + taurine; Clostridium perfringens [Batta 1984]
- 3alpha-hydroxy-12-oxo-5beta-cholanoylglycine + H2O -> 3alpha-hydroxy-12-oxo-5beta-cholanate + Gly; Clostridium perfringens [Batta 1984]
- 3alpha-hydroxy-12-oxo-5beta-cholanoyltaurine + H2O -> 3alpha-hydroxy-12-oxo-5beta-cholanate + taurine; Clostridium perfringens [Batta 1984]
- 3alpha-hydroxy-7-oxo-5beta-cholanylglycine + H2O -> 3alpha-hydroxy-7-oxo-5beta-cholanate + Gly; Clostridium perfringens [Batta 1984]
- 3alpha-hydroxy-7-oxo-5beta-cholanyltaurine + H2O -> 3alpha-hydroxy-7-oxo-5beta-cholanate + taurine; Clostridium perfringens [Batta 1984]
- 3beta,7alpha-dihydroxy-5beta-cholanoylglycine + H2O -> 3beta,7alpha-dihydroxy-5beta-cholanate + Gly; Clostridium perfringens [Batta 1984]
- 3beta,7alpha-dihydroxy-5beta-cholanoyltaurine + H2O -> 3beta,7alpha-dihydroxy-5beta-cholanate + taurine; Clostridium perfringens [Batta 1984]
- 3beta,7beta-dihydroxy-5beta-cholanoylglycine + H2O -> 3beta,7beta-dihydroxy-5beta-cholanate + Gly; Clostridium perfringens [Batta 1984]
- 3beta,7beta-dihydroxy-5beta-cholanoyltaurine + H2O -> 3beta,7beta-dihydroxy-5beta-cholanate + taurine; Clostridium perfringens [Batta 1984]
- cholate-7-amido-4-methylcoumarin-3-acetic acid + H2O -> cholate + 7-amino-4-methylcoumarin-3-acetic acid (i.e. CA-AMCA, synthetic fluorogenic substrate of BSH); Lactiplantibacillus plantarum, Lactiplantibacillus plantarum NCIMB 8826, Lactiplantibacillus plantarum ATCC BAA-793 [Brandvold 2019]
- cholyl-alpha-aminomethanesulfonic acid + H2O -> cholic acid + aminomethanesulfonic acid; Clostridium perfringens [Batta 1984]
- cholyl-beta-Ala + H2O -> cholic acid + beta-Ala; Clostridium perfringens [Batta 1984]
- cholyl-DL-Ala + H2O -> cholic acid + DL-Ala; Clostridium perfringens [Batta 1984]
- cholylsarcosine + H2O -> cholic acid + sarcosine (low activity); Clostridium perfringens [Batta 1984]
- cholyltaurine + H2O -> cholic acid + taurine; Clostridium perfringens [Batta 1984]
- glyco-conjugated bile acid + H2O -> ?; Methanobrevibacter smithii [Jones 2008]
- glycochenodeoxycholate + H2O -> glycine + chenodeoxycholate; Bifidobacterium longum, Bifidobacterium bifidum, Bifidobacterium longum subsp. infantis, Bifidobacterium longum subsp. infantis KL412, Bos taurus, Stenotrophomonas maltophilia, Stenotrophomonas maltophilia CBS 897.97 [Kumar 2006, Kim 2004, Pedrini 2006]
- glycochenodeoxycholic acid + H2O -> 3alpha,7alpha-dihydroxy-5beta-cholanate + Gly; Clostridium perfringens, Bacteroides fragilis, Brevibacillus sp., Lactiplantibacillus plantarum WCFS1 [Nair 1967, Stellwag 1976, Batta 1984, Sridevi 2009a, Lambert 2008a, Sridevi 2009b]
- glycochenodeoxycholic acid + H2O -> 3alpha,7alpha-dihydroxy-5beta-cholanate + glycine; Lactobacillus acidophilus [Patel 2010]
- glycochenodeoxycholic acid + H2O -> chenodeoxycholate + glycine; Ligilactobacillus salivarius, Ligilactobacillus salivarius LMG14476 [Bi 2013]
- glycochenodeoxycholic acid + H2O -> chenodeoxycholate + glycine (best substrate); Bifidobacterium pseudocatenulatum, Bifidobacterium longum, Bifidobacterium pseudocatenulatum DSM 20224, Bifidobacterium pseudocatenulatum DSM 20439, Bifidobacterium longum NRRL B-41407, Lacticaseibacillus rhamnosus, Lacticaseibacillus rhamnosus E9 [Jarocki 2014, Kaya 2017]
- glycochenodeoxycholic acid + H2O -> chenodeoxycholate + glycine (moderate activity); Lactobacillus gasseri, Lactobacillus gasseri ATCC 33323 [Ba 2018]
- glycocholate + H2O -> glycine + cholate; Brucella abortus, Brucella abortus 2308, Bifidobacterium longum, Bifidobacterium bifidum, Bifidobacterium longum subsp. infantis, Bifidobacterium longum subsp. infantis KL412, Bos taurus, Stenotrophomonas maltophilia, Stenotrophomonas maltophilia CBS 897.97 [Delpino 2007, Kumar 2006, Kim 2004, Pedrini 2006]
- glycocholate + H2O preferred substrate; products: cholate + glycine; Limosilactobacillus fermentum, Limosilactobacillus fermentum NCDO394 [Kumar 2013]
- glycocholic acid + H2O -> 3alpha,7alpha,12alpha-trihydroxy-5beta-cholanate + Gly; Brevibacillus sp., Lactiplantibacillus plantarum WCFS1 [Sridevi 2009a, Lambert 2008a, Sridevi 2009b]
- glycocholic acid + H2O -> 3alpha,7alpha,12alpha-trihydroxy-5beta-cholanate + Gly (activity assay); Lactiplantibacillus plantarum WCFS1, Clostridium perfringens [Lambert 2008b]
- glycocholic acid + H2O -> 3alpha,7alpha,12alpha-trihydroxy-5beta-cholanate + glycine; Clostridium perfringens, Lactobacillus sp., Lactobacillus sp. 100-100, Lactobacillus acidophilus [Nair 1967, Batta 1984, Lundeen 1990, Corzo 1999]
- glycocholic acid + H2O -> ?; Bifidobacterium longum [Kumar 2004]
- glycocholic acid + H2O -> cholate + glycine; Bacteroides fragilis, Ligilactobacillus salivarius, Ligilactobacillus salivarius LMG14476, Bifidobacterium pseudocatenulatum, Bifidobacterium longum [Stellwag 1976, Bi 2013, Jarocki 2014, Smith 2014]
- glycocholic acid + H2O -> cholate + glycine (best substrate); Lactiplantibacillus plantarum, Lactiplantibacillus plantarum GD2 [Oeztuerk 2018]
- glycocholic acid + H2O -> cholate + glycine (high activity); Lactobacillus gasseri [Ba 2018]
- glycocholic acid + H2O -> cholate + glycine (low activity); Lactobacillus johnsonii, Lactobacillus johnsonii La1 [Allain 2018a]
- glycocholic acid + H2O -> cholic acid + glycine; Lactobacillus acidophilus, Lactobacillus acidophilus PF01 [Lin 2014]
- glycodeoxycholate + H2O -> 3alpha,12alpha-dihydroxy-5-beta-cholanate + glycine; Lentilactobacillus buchneri [Sridevi 2009c]
- glycodeoxycholate + H2O -> glycine + deoxycholate; Bifidobacterium longum, Bifidobacterium bifidum, Bifidobacterium longum subsp. infantis, Bos taurus, Stenotrophomonas maltophilia, Stenotrophomonas maltophilia CBS 897.97 [Kumar 2006, Kim 2004, Pedrini 2006]
- glycodeoxycholic acid + H2O -> 3alpha,12alpha-dihydroxy-5beta-cholanate + Gly; Clostridium perfringens, Bacteroides fragilis, Lactobacillus sp., Lactobacillus sp. 100-100, Brevibacillus sp., Lactiplantibacillus plantarum WCFS1, Bifidobacterium bifidum, Limosilactobacillus reuteri, Bifidobacterium longum subsp. infantis, Bifidobacterium longum [Nair 1967, Stellwag 1976, Lundeen 1990, Sridevi 2009a, Lambert 2008a, Martoni 2008, Sridevi 2009b]

References:
[Nair 1967] Nair, P.P.; Gordon, M.; Reback, J. The enzymatic cleavage of the carbon-nitrogen bond in 3alpha,7alpha,12alpha-trihydroxy-5beta-cholan-24-oylglycine (1967), J. Biol. Chem., 242, 7-11.
[Stellwag 1976] Stellwag, E.J.; Hylemon, P.B. Purification and characterization of bile salt hydrolase from Bacteroides fragilis subsp. fragilis (1976), Biochim. Biophys. Acta, 452, 165-176.
[Batta 1984] Batta, A.K.; Salen, G.; Shefer, S. Substrate specificity of cholylglycine hydrolase for the hydrolysis of bile acid conjugates (1984), J. Biol. Chem., 259, 15035-15039.
[Lundeen 1990] Lundeen, S.G.; Savage, D.S. Characterization and purification of bile salt hydrolase from Lactobacillus sp. strain 100-100 (1990), J. Bacteriol., 172, 4171-4177.
[Corzo 1999] Corzo, G.; Gilliland, S.E. Bile salt hydrolase activity of three strains of Lactobacillus acidophilus (1999), J. Dairy Sci., 82, 472-480.
[Kumar 2004] Kumar, R.S.; Brannigan, J.A.; Pundle, A.; Prabhune, A.; Dodson, G.G.; Suresh, C.G. Expression, purification, crystallization and preliminary X-ray diffraction analysis of conjugated bile salt hydrolase from Bifidobacterium longum (2004), Acta Crystallogr. Sect. D, 60, 1665-1667.
[Rossocha 2005] Rossocha, M.; Schultz-Heienbrok, R.; von Moeller, H.; Coleman, J.P.; Saenger, W. Conjugated bile acid hydrolase is a tetrameric N-terminal thiol hydrolase with specific recognition of its cholyl but not of its tauryl product (2005), Biochemistry, 44, 5739-5748.
[Kim 2005] Kim, G.B.; Brochet, M.; Lee, B.H. Cloning and characterization of a bile salt hydrolase (bsh) from Bifidobacterium adolescentis (2005), Biotechnol. Lett., 27, 817-822.
[Delpino 2007] Delpino, M.V.; Marchesini, M.I.; Estein, S.M.; Comerci, D.J.; Cassataro, J.; Fossati, C.A.; Baldi, P.C. A bile salt hydrolase of Brucella abortus contributes to the establishment of a successful infection through the oral route in mice (2007), Infect. Immun., 75, 299-305.
[Kumar 2006] Kumar, R.S.; Brannigan, J.A.; Prabhune, A.A.; Pundle, A.V.; Dodson, G.G.; Dodson, E.J.; Suresh, C.G. Structural and functional analysis of a conjugated bile salt hydrolase from Bifidobacterium longum reveals an evolutionary relationship with penicillin V acylase (2006), J. Biol. Chem., 281, 32516-32525.
[Kim 2004] Kim, G.B.; Yi, S.H.; Lee, B.H. Purification and characterization of three different types of bile salt hydrolases from Bifidobacterium strains (2004), J. Dairy Sci., 87, 258-266.
[Pedrini 2006] Pedrini, P.; Andreotti, E.; Guerrini, A.; Dean, M.; Fantin, G.; Giovannini, P.P. Xanthomonas maltophilia CBS 897.97 as a source of new 7beta- and 7alpha-hydroxysteroid dehydrogenases and cholylglycine hydrolase: improved biotransformations of bile acids (2006), Steroids, 71, 189-198.
[Sridevi 2009a] Sridevi, N.; Prabhune, A.A. Brevibacillus sp: A novel thermophilic source for the production of bile salt hydrolase (2009), Appl. Biochem. Biotechnol., 157, 254-262.
[Lambert 2008a] Lambert, J.M.; Bongers, R.S.; de Vos, W.M.; Kleerebezem, M. Functional analysis of four bile salt hydrolase and penicillin acylase family members in Lactobacillus plantarum WCFS1 (2008), Appl. Environ. Microbiol., 74, 4719-4726.
[Martoni 2008] Martoni, C.; Bhathena, J.; Urbanska, A.M.; Prakash, S. Microencapsulated bile salt hydrolase producing Lactobacillus reuteri for oral targeted delivery in the gastrointestinal tract (2008), Appl. Microbiol. Biotechnol., 81, 225-233.
[Sridevi 2009b] Sridevi, N.; Srivastava, S.; Khan, B.M.; Prabhune, A.A. Characterization of the smallest dimeric bile salt hydrolase from a thermophile Brevibacillus sp (2009), Extremophiles, 13, 363-370.
[Lambert 2008b] Lambert, J.M.; Weinbreck, F.; Kleerebezem, M. In vitro analysis of protection of the enzyme bile salt hydrolase against enteric conditions by whey protein-gum arabic microencapsulation (2008), J. Agric. Food Chem., 56, 8360-8364.
[Jones 2008] Jones, B.V.; Begley, M.; Hill, C.; Gahan, C.G.; Marchesi, J.R. Functional and comparative metagenomic analysis of bile salt hydrolase activity in the human gut microbiome (2008), Proc. Natl. Acad. Sci. USA, 105, 13580-13585.
[Patel 2010] Patel, A.K.; Singhania, R.R.; Pandey, A.; Chincholkar, S.B. Probiotic bile salt hydrolase: current developments and perspectives (2010), Appl. Biochem. Biotechnol., 162, 166-180.
[Sridevi 2009c] Sridevi, N.; Vishwe, P.; Prabhune, A. Hypocholesteremic effect of bile salt hydrolase from Lactobacillus buchneri ATCC 4005 (2009), Food Res. Int., 42, 516-520.
[Ahmed 2010] Ahmed, N.; Ajmal, S.; Pervez, S. Bile salt hydrolase activity screening and resistance to the toxicity of bile salt by indigenous Lactobacillus isolates of Pakistan; a research article (2010), Internet J. Microbiol., 8, 2.
[Bustos 2012] Bustos, A.Y.; Saavedra, L.; de Valdez, G.F.; Raya, R.R.; Taranto, M.P. Relationship between bile salt hydrolase activity, changes in the internal pH and tolerance to bile acids in lactic acid bacteria (2012), Biotechnol. Lett., 34, 1511-1518.
[Ren 2012] Ren, J.; Sun, K.; Wu, Z.; Yao, J.; Guo, B. All 4 bile salt hydrolase proteins are responsible for the hydrolysis activity in Lactobacillus plantarum ST-III (2012), J. Food Sci., 76, M622-M628.
[Jarocki 2011] Jarocki, P. Molecular characterization of bile salt hydrolase from Bifidobacterium animalis subsp. lactis Bi30 (2011), J. Microbiol. Biotechnol., 21, 838-845.
[Wang 2012] Wang, Z.; Zeng, X.; Mo, Y.; Smith, K.; Guo, Y.; Lin, J. Identification and characterization of a bile salt hydrolase from Lactobacillus salivarius for development of novel alternatives to antibiotic growth promoters (2012), Appl. Environ. Microbiol., 78, 8795-8802.
[Chae 2013] Chae, J.P.; Valeriano, V.D.; Kim, G.B.; Kang, D.K. Molecular cloning, characterization and comparison of bile salt hydrolases from Lactobacillus johnsonii PF01 (2013), J. Appl. Microbiol., 114, 121-133.
[Dong 2013] Dong, Z.; Zhang, J.; Lee, B.; Li, H.; Du, G.; Chen, J. Secretory expression and characterization of a bile salt hydrolase from Lactobacillus plantarum in Escherichia coli (2013), J. Mol. Catal. B, 93, 57-64.
[Bi 2013] Bi, J.; Fang, F.; Lu, S.; Du, G.; Chen, J. New insight into the catalytic properties of bile salt hydrolase (2013), J. Mol. Catal. B, 96, 46-51.
[Kumar 2013] Kumar, R.; Rajkumar, H.; Kumar, M.; Varikuti, S.R.; Athimamula, R.; Shujauddin, M.; Ramagoni, R.; Kondapalli, N. Molecular cloning, characterization and heterologous expression of bile salt hydrolase (Bsh) from Lactobacillus fermentum NCDO394 (2013), Mol. Biol. Rep., 40, 5057-5066.
[Lin 2014] Lin, J.; Negga, R.; Zeng, X.; Smith, K. Effect of bile salt hydrolase inhibitors on a bile salt hydrolase from Lactobacillus acidophilus (2014), Pathogens, 3, 947-956.
[Jarocki 2014] Jarocki, P.; Podlesny, M.; Glibowski, P.; Targonski, Z. A new insight into the physiological role of bile salt hydrolase among intestinal bacteria from the genus Bifidobacterium (2014), PLoS ONE, 9, e114379.
[Smith 2014] Smith, K.; Zeng, X.; Lin, J. Discovery of bile salt hydrolase inhibitors using an efficient high-throughput screening system (2014), PLoS ONE, 9, e85344.
[Mukherji 2015] Mukherji, R.; Prabhune, A. Possible correlation between bile salt hydrolysis and AHL deamidation Staphylococcus epidermidis RM1, a potent quorum quencher and bile salt hydrolase producer (2015), Appl. Biochem. Biotechnol., 176, 140-150 .
[Dong 2015] Dong, Z.; Zhang, J.; Du, G.; Chen, J.; Li, H.; Lee, B. Periplasmic export of bile salt hydrolase in Escherichia coli by the twin-arginine signal peptides (2015), Appl. Biochem. Biotechnol., 177, 458-471 .
[Chand 2018] Chand, D.; Panigrahi, P.; Varshney, N.; Ramasamy, S.; Suresh, C.G. Structure and function of a highly active bile salt hydrolase (BSH) from Enterococcus faecalis and post-translational processing of BSH enzymes (2018), Biochim. Biophys. Acta, 1866, 507-518 .
[Yao 2018] Yao, L.; Seaton, S.C.; Ndousse-Fetter, S.; Adhikari, A.A.; DiBenedetto, N.; Mina, A.I.; Banks, A.S.; Bry, L.; Devlin, A.S. A selective gut bacterial bile salt hydrolase alters host metabolism (2018), eLife, 7, e37182 .
[Kaya 2017] Kaya, Y.; Koek, M.; Oeztuerk, M. Molecular cloning, expression and characterization of bile salt hydrolase from Lactobacillus rhamnosus E9 strain (2017), Food Biotechnol., 31, 128-140 .
[Oeztuerk 2018] Oeztuerk, M.; Aydin, Y.; Kilicsaymaz, Z.; Oenal, C.; Ba, N. Molecular cloning, characterization, and comparison of four bile salt hydrolase-related enzymes from Lactobacillus plantarum GD2 of human origin (2018), Food Biotechnol., 32, 191-205 .
[Ba 2018] Ba, N.; Oeztuerk, M. Molecular cloning and characterization of bile salt hydrolase from Lactobacillus gasseri ATCC 33323 strain (2018), Food Biotechnol., 32, 95-111 .
[Yadav 2016] Yadav, R.; Singh, P.K.; Puniya, A.K.; Shukla, P. Catalytic Interactions and molecular docking of bile salt hydrolase (BSH) from L. plantarum RYPR1 and its prebiotic utilization (2016), Front. Microbiol., 7, 2116 .
[Rani 2017] Rani, R.P.; Anandharaj, M.; Ravindran, A.D. Characterization of bile salt hydrolase from Lactobacillus gasseri FR4 and demonstration of its substrate specificity and inhibitory mechanism using molecular docking analysis (2017), Front. Microbiol., 8, 1004 .
[Allain 2018a] Allain, T.; Chaouch, S.; Thomas, M.; Vallee, I.; Buret, A.; Langella, P.; Grellier, P.; Polack, B.; Bermudez-Humaran, L.; Florent, I. Bile-salt-hydrolases from the probiotic strain Lactobacillus johnsonii La1 mediate anti-giardial activity in vitro and in vivo (2018), Front. Microbiol., 8, 2707 .
[Nuhwa 2019] Nuhwa, R.; Tanasupawat, S.; Taweechotipatr, M.; Sitdhipol, J.; Savarajara, A. Bile salt hydrolase activity and cholesterol assimilation of lactic acid bacteria isolated from flowers (2019), J. Appl. Pharm. Sci., 9, 106-110 .
[Oeztuerk 2019] Oeztuerk, M.; Oenal, C. Asparagine 79 is an important amino acid for catalytic activity and substrate specificity of bile salt hydrolase (BSH) (2019), Mol. Biol. Rep., 46, 4361-4368 .
[Chand 2016] Chand, D.; Ramasamy, S.; Suresh, C. A highly active bile salt hydrolase from Enterococcus faecalis shows positive cooperative kinetics (2016), Process Biochem., 51, 263-269 .
[Dong 2018] Dong, Z.; Lee, B.H. Bile salt hydrolases structure and function, substrate preference, and inhibitor development (2018), Protein Sci., 27, 1742-1754 .
[Xu 2019] Xu, F.; Hu, X.J.; Singh, W.; Geng, W.; Tikhonova, I.G.; Lin, J. The complex structure of bile salt hydrolase from Lactobacillus salivarius reveals the structural basis of substrate specificity (2019), Sci. Rep., 9, 12438 .
[Brandvold 2019] Brandvold, K.R.; Weaver, J.M.; Whidbey, C.; Wright, A.T. A continuous fluorescence assay for simple quantification of bile salt hydrolase activity in the gut microbiome (2019), Sci. Rep., 9, 1359 .